Hyperinsulinism-Hyperammonemia Syndrome (SMP0000339, PW000072)

Organism: Homo sapiens
Category: Metabolite Pathway / Disease

Summary
Hyperinsulinism-hyperammonemia syndrome (HHS; Glutamate dehydrogenase 1; GLUD1), an inherited condition, is caused by a defect in the GLUD1 gene which codes for mitochondrial glutamate dehydrogenase 1. It is a mitochondrial matrix enzyme, with a key role in the nitrogen and glutamate (Glu) metabolism and the energy homeostasis. An excessive activity of this enzyme results in high insulin and ammonia levels in blood; decrease level of glucose in blood. Symptoms and signs include shakiness, weakness, seizure, rapid pulse and confusion. Maintain normoglycemia is essencial to prevent neurologic damage. Some medications can be used to suppress insulin secretion.

Reactions and transport
1. NAD + 2 Water + 1-Pyrroline-5-carboxylic acid <=> L-Glutamic acid + NADH; catalysed by Delta-1-pyrroline-5-carboxylate dehydrogenase, mitochondrial (ALDH4A1); EC 1.2.1.88; in Mitochondrion
2. Adenosine triphosphate + L-Glutamic acid + Ammonia => L-Glutamine + Adenosine diphosphate + Phosphate; catalysed by Glutamine synthetase (GLUL); EC 6.3.1.2; in Cytoplasm
3. L-Glutamine + Water => L-Glutamic acid + Ammonia; catalysed by Glutaminase liver isoform, mitochondrial (GLS2); EC 3.5.1.2; in Mitochondrion
4. L-Glutamic acid + NAD + Water => Ammonia + Oxoglutaric acid + NADH; catalysed by Glutamate dehydrogenase 1, mitochondrial (GLUD1); EC 1.4.1.3; in Mitochondrion
5. L-Alanine + Oxoglutaric acid <=> Pyruvic acid + L-Glutamic acid; catalysed by Alanine aminotransferase 1 (GPT); EC 2.6.1.2; in Cytoplasm
6. 5-Phosphoribosylamine + L-Glutamic acid + Pyrophosphate <=> Water + Phosphoribosyl pyrophosphate + L-Glutamine; catalysed by Amidophosphoribosyltransferase (PPAT); EC 2.4.2.14; in Cytoplasm
7. L-Glutamine + Fructose 6-phosphate => Glucosamine 6-phosphate + L-Glutamic acid; catalysed by Glutamine--fructose-6-phosphate aminotransferase (GFPT1); EC 2.6.1.16; in Cytoplasm
8. Acetyl-CoA + Glucosamine 6-phosphate => N-Acetyl-D-Glucosamine 6-Phosphate + Coenzyme A; catalysed by Glucosamine 6-phosphate N-acetyltransferase (GNPNAT1); EC 2.3.1.4; in Cell Membrane
9. L-Glutamic acid => Carbon dioxide + γ-Aminobutyric acid; catalysed by Glutamate decarboxylase 1 (GAD1); EC 4.1.1.15; in Cytoplasm
10. Oxoglutaric acid + γ-Aminobutyric acid <=> L-Glutamic acid + Succinic acid semialdehyde; catalysed by 4-aminobutyrate aminotransferase, mitochondrial (ABAT); in Cytoplasm
11. NAD + Water + Succinic acid semialdehyde => Succinic acid + Hydrogen Ion + NADH; catalysed by Succinate-semialdehyde dehydrogenase, mitochondrial (ALDH5A1); EC 1.2.1.24; in Mitochondrion
12. L-Cysteine + Adenosine triphosphate + L-Glutamic acid => Adenosine diphosphate ribose + γ-Glutamylcysteine + Phosphate; catalysed by Glutamate--cysteine ligase (GCLM, GCLC); EC 6.3.2.2; in Cytoplasm
13. 3 N-Acetyl-D-Glucosamine 6-Phosphate + 3 Adenosine diphosphate ribose => 3 Adenosine triphosphate + 3 Chitin; catalysed by N-acetyl-D-glucosamine kinase (NAGK); EC 2.7.1.59; in Cytoplasm
14. Glycine + Adenosine triphosphate + γ-Glutamylcysteine => Glutathione + Adenosine diphosphate + Phosphate; catalysed by Glutathione synthetase (GSS); EC 6.3.2.3; in Cytoplasm
15. Water + 2 Adenosine triphosphate + L-Glutamine + Carbonic acid => Carbamoyl phosphate + L-Glutamic acid + 2 Adenosine diphosphate + Phosphoric acid; catalysed by CAD protein (CAD); in Cytoplasm
16. tRNA(Gln) + L-Glutamine + Adenosine triphosphate => L-Glutaminyl-tRNA(Gln) + Adenosine monophosphate + Pyrophosphate; catalysed by Glutamine--tRNA ligase (QARS1); EC 6.1.1.18
17. Water + Nicotinic acid adenine dinucleotide + Adenosine triphosphate + L-Glutamine => Adenosine monophosphate + L-Glutamic acid + NAD + Pyrophosphate; in Cytoplasm
18. Water + Adenosine triphosphate + L-Glutamine + Xanthylic acid => Adenosine monophosphate + Guanosine monophosphate + L-Glutamic acid + Pyrophosphate; catalysed by GMP synthase [glutamine-hydrolyzing] (GMPS); EC 6.3.5.2; in Cytoplasm
19. L-Aspartic acid + Oxoglutaric acid <=> L-Glutamic acid + Oxalacetic acid; catalysed by Aspartate aminotransferase, mitochondrial (GOT2); in Cytoplasm
20. Oxoglutaric acid + Adenosine triphosphate + tRNA(Glu) => Adenosine monophosphate + L-Glutamyl-tRNA(Glu) + Pyrophosphate; catalysed by Probable glutamate--tRNA ligase, mitochondrial (EARS2); EC 6.1.1.17; in Cytoplasm
21. Oxidized glutathione + NADPH <=> 2 Glutathione + NADP; catalysed by Glutathione reductase, mitochondrial (GSR); EC 1.8.1.7; in Mitochondrion
22. Carbon dioxide + 2 Adenosine triphosphate + Ammonia + Water => Carbamoyl phosphate + Phosphoric acid + 2 Adenosine diphosphate; catalysed by Carbamoyl-phosphate synthase [ammonia], mitochondrial (CPS1); EC 6.3.4.16; in Mitochondrion

Linked pathways
Histidine Metabolism (SMP0000044) via L-Glutamic acid; Pyrimidine Metabolism (SMP0000046) via Carbamoyl phosphate; Purine Metabolism (SMP0000050) via 5-Phosphoribosylamine; Urea Cycle (SMP0000059) via L-Glutamic acid; Glutathione Metabolism (SMP0000015) via L-Glutamic acid; Arginine and Proline Metabolism (SMP0000020) via 1-Pyrroline-5-carboxylic acid, γ-Aminobutyric acid

Proteins
Aspartate aminotransferase, mitochondrial (GOT2, P00505); Delta-1-pyrroline-5-carboxylate dehydrogenase, mitochondrial (ALDH4A1, P30038); Carbamoyl-phosphate synthase [ammonia], mitochondrial (CPS1, P31327); Succinate-semialdehyde dehydrogenase, mitochondrial (ALDH5A1, P51649); 4-aminobutyrate aminotransferase, mitochondrial (ABAT, P80404); Glutamate--cysteine ligase regulatory subunit (GCLM, P48507); Glutamate--cysteine ligase catalytic subunit (GCLC, P48506); Glutamine--tRNA ligase (QARS1, P47897); Glutamate decarboxylase 1 (GAD1, Q99259); Alanine aminotransferase 1 (GPT, P24298); Amidophosphoribosyltransferase (PPAT, Q06203); GMP synthase [glutamine-hydrolyzing] (GMPS, P49915); Glutamine--fructose-6-phosphate aminotransferase [isomerizing] 1 (GFPT1, Q06210); Probable glutamate--tRNA ligase, mitochondrial (EARS2, Q5JPH6); Glutamine synthetase (GLUL, A8YXX4); Glutaminase liver isoform, mitochondrial (GLS2, Q9UI32); Glutamate dehydrogenase 1, mitochondrial (GLUD1, P00367); N-acetyl-D-glucosamine kinase (NAGK, Q9UJ70); Glutathione synthetase (GSS, P48637); CAD protein (CAD, P27708); Glucosamine 6-phosphate N-acetyltransferase (GNPNAT1, Q96EK6); Glutathione reductase, mitochondrial (GSR, P00390)

Metabolites
1-Pyrroline-5-carboxylic acid; 5-Phosphoribosylamine; Acetyl-CoA; Adenosine diphosphate; Adenosine diphosphate ribose; Adenosine monophosphate; Adenosine triphosphate; Ammonia; Carbamoyl phosphate; Carbon dioxide; Carbonic acid; Chitin; Coenzyme A; Fructose 6-phosphate; Glucosamine 6-phosphate; Glutathione; Glycine; Guanosine monophosphate; Hydrogen Ion; L-Alanine; L-Aspartic acid; L-Cysteine; L-Glutamic acid; L-Glutamine; N-Acetyl-D-Glucosamine 6-Phosphate; NAD; NADH; NADP; NADPH; Nicotinic acid adenine dinucleotide; Oxalacetic acid; Oxidized glutathione; Oxoglutaric acid; Phosphate; Phosphoribosyl pyrophosphate; Phosphoric acid; Pyrophosphate; Pyruvic acid; Succinic acid; Succinic acid semialdehyde; Water; Xanthylic acid; γ-Aminobutyric acid; γ-Glutamylcysteine

References
PMID 11518822, PMID 9843361, PMID 11297618, PMID 10636977, PMID 20936362, PMID 26635200, PMID 11181995